XMP biosynthesis via salvage pathway in Salmonella paratyphi A (strain AKU_12601)

Class: Purine metabolism

Sub-pathway: XMP from xanthine
Step 1 of 1: Xanthine-guanine phosphoribosyltransferase, gene gpt (SSPA2276), UniProt B5BDQ2, EC 2.4.2.-, 2.4.2.22
  guanine + 5-phospho-alpha-D-ribose 1-diphosphate => GMP + diphosphate [RHEA:25424]
  xanthine + 5-phospho-alpha-D-ribose 1-diphosphate => XMP + diphosphate [RHEA:10800]
  hypoxanthine + 5-phospho-alpha-D-ribose 1-diphosphate => IMP + diphosphate [RHEA:17973]
  Cofactors: Mg(2+)
  Location: Cell inner membrane; Peripheral membrane protein
  Evidence for the pathway: by sequence model
